RHEA:79087: an L-alpha-amino acid + cholate = an N-choloyl-L-alpha-amino acid + H2O

Left side:
- an L-alpha-amino acid [L-α-amino acid zwitterion]: CHEBI:59869; formula C2H4NO2R, charge 0; SMILES *[C@H]([NH3+])C(=O)[O-]
- cholate: CHEBI:29747; formula C24H39O5, charge -1; SMILES C[C@H](CCC(=O)[O-])[C@H]1CC[C@H]2[C@@H]3[C@H](O)C[C@@H]4C[C@H](O)CC[C@]4(C)[C@H]3C[C@H](O)[C@]12C
Right side:
- an N-choloyl-L-alpha-amino acid [N-choloyl-L-α-amino acid anion]: CHEBI:229709; formula C26H41NO6R, charge -1; SMILES [1*][C@H](NC(=O)CC[C@@H](C)[C@H]1CC[C@H]2[C@@H]3[C@H](O)C[C@@H]4C[C@H](O)CC[C@]4(C)[C@H]3C[C@H](O)[C@]12C)C(=O)[O-]
- H2O [water]: CHEBI:15377; formula H2O, charge 0; SMILES O
Reaction SMILES (left to right): *[C@H]([NH3+])C(=O)[O-].[H][C@@]12C[C@H](O)CC[C@]1(C)[C@@]1([H])C[C@H](O)[C@@]3(C)[C@@]([H])(CC[C@]3([H])[C@H](C)CCC(=O)[O-])[C@]1([H])[C@H](O)C2>>[1*][C@H](NC(=O)CC[C@@H](C)[C@@]1([H])CC[C@@]2([H])[C@]3([H])[C@H](O)C[C@]4([H])C[C@H](O)CC[C@]4(C)[C@@]3([H])C[C@H](O)[C@@]21C)C(=O)[O-].[H]O[H]
Status: approved, chemically balanced.
Gene Ontology function: GO:7770003 amino acid conjugated cholate hydrolase activity
General form of 6 reaction(s):
- cholate + L-histidine = L-histidocholate + H2O (RHEA:79099)
- cholate + L-arginine = L-arginocholate + H2O (RHEA:79111)
- cholate + L-phenylalanine = L-phenylalanocholate + H2O (RHEA:79123)
- cholate + L-alanine = L-alanocholate + H2O (RHEA:79131)
- cholate + L-serine = L-serocholate + H2O (RHEA:79139)
- cholate + L-tryptophan = L-tryptophanocholate + H2O (RHEA:85423)

Enzymes curated in Swiss-Prot (5 proteins, 5 organisms):
- Bifidobacterium animalis subsp. lactis (strain AD011): bsh, Bile salt hydrolase/transferase (B8DUI5; physiological direction left-to-right; experimental; PMID:40446798)
- Bifidobacterium longum subsp. longum (strain ATCC 15707 / DSM 20219 / JCM 1217 / NCTC 11818 / E194b): bsh, Bile salt hydrolase/transferase (P0DXD2; physiological direction left-to-right; experimental; PMID:38326609)
- Clostridium perfringens (strain 13 / Type A): cbh, Bile salt hydrolase/transferase (P54965; physiological direction left-to-right; experimental; PMID:38326608)
- Bifidobacterium longum: bsh, Bile salt hydrolase/transferase (Q9KK62; physiological direction left-to-right; by similarity)
- Lactiplantibacillus plantarum (strain ATCC BAA-793 / NCIMB 8826 / WCFS1) (Lactobacillus plantarum): cbh, Bile salt hydrolase/transferase (Q06115; physiological direction left-to-right; by similarity)

Literature: PMID:38326608, PMID:38326609
